Network showing the most important gene interactions for the “regulation of canonical WNT signaling” (GO term GO:0060828) pathway
Gene Network Analysis of Interstitial Macrophages After Treatment with Induced Pluripotent Stem Cells Secretome (iPSC-cm) in the Bleomycin Injured Rat Lung. Luca Tamò, et al. Stem Cell Rev. 2018;14(3):412-424. PMC5960485, F8

Network showing the most important gene interactions for the “regulation of canonical WNT signaling” (GO term GO:0060828) pathway. Interactions are retrieved from the STRING database []. The fill color of each node reflects the log-fold change of a gene in our microarray experiment with yellow to red indicating up-regulation and blue to cyan indicating down-regulation. The width of a node reflects the betweenness centrality of that node in the entire interactome; the height of a node reflects the betweenness only within this pathway. The node label color indicates how high the gene was ranked in the differential gene expression analysis, going from black to red with increasing significance. Thickness of an edge reflects the evidence strength for an interaction as reported by the STRING database

Text mining of the figure suggests these Homo sapiens genes: AGO2, CSNK1E, AXIN1, AXIN2, DVL1, WNT1, LEF1, LRP5
